Succinate mediates inflammation-induced adrenocortical dysfunction.
Source: Biofactoid, through Pathway Commons. Organism: Homo sapiens.
The pairs below are inferred automatically from reactions and complexes. Any citations are for those, not for the pair itself.

Relations between its molecules:
succinate affects SDHB.

Genes (1): SDHB
Small molecules (1): succinate